MNXR113070: 9,9'-dicis-zeta-carotene:quinone oxidoreductase

Reaction: 7,9,9'-tri-cis-neurosporene (MNXM1370533) + a quinol (MNXM4100) = Quinone (MNXM1776) + 9,9'-di-cis-zeta-carotene (MNXM2796)
Not balanced or not checked.
EC numbers: 1.3.5.6 (9,9'-di-cis-zeta-carotene desaturase)

The same reaction in each source database:
- KEGG R09656 (9,9'-dicis-zeta-carotene:quinone oxidoreductase): 9,9'-dicis-zeta-Carotene + Quinone <=> 7,9,9'-tricis-Neurosporene + Hydroquinone
